4,4'-disulfanediyldibutanoate degradation (MetaCyc pathway; reactions matched in BKMS-react)

1. 2 4-sulfanylbutanoate + NAD+ = 4,4'-disulfanediyldibutanoate + NADH + H+
   enzyme: 4,4'-dithiodibutanoate disulfide reductase (EC 1.8.1.20)
   note: natural substrates
   ids: MetaCyc RXN-15367; BRENDA BR52130
2. 4-sulfanylbutanoate + dioxygen = 4-oxo-4-sulfanylbutanoate + H2O
   enzyme:  (EC 1.13.12)
   note: natural substrates
   ids: MetaCyc RXN-15368
3. 4-oxo-4-sulfanylbutanoate + H2O = succinate + hydrogen sulfide + H+
   enzyme:  (EC 3.13.1)
   note: natural substrates
   ids: MetaCyc RXN-15369
Gene names in square brackets are Swiss-Prot proteins with that EC number.